Organism: Pseudomonas aeruginosa PAO1
Source: PAMDB

Proteins
3-oxoacyl-[acyl-carrier-protein] synthase 2 (fabF, PA2965)

Metabolites
Hydrogen ion; Carbon dioxide

Pathway: fatty acid biosynthesis initiation III (PWY-5965)